RPP1 (SGD:S000001104)
GO-CAM causal activity model. Organism: Saccharomyces cerevisiae S288C.

Annotated activities:
- RPP1 has RNA binding [direct assay: PMID 23700311]
- RPP1 acts in intronic box C/D snoRNA processing [direct assay: PMID 18713869]
- RPP1 acts in rRNA processing [mutant phenotype: PMID 9353260]
- RPP1 acts in tRNA processing [mutant phenotype: PMID 9353260]
- RPP1 acts in nuclear-transcribed mRNA catabolic process, RNase MRP-dependent (input CLB2) [direct assay: PMID 14729943]
Other statements:
- RPP1 (contributes to ribonuclease MRP activity) [mutant phenotype: PMID 9353260]
- RPP1 (contributes to ribonuclease P activity) [mutant phenotype: PMID 9353260]
- RPP1 (located in cytosol) [direct assay: PMID 22932476]
- RPP1 (located in nucleus) [direct assay: PMID 22932476]
- RPP1 (part of nucleolar ribonuclease P complex) [direct assay: PMID 9620854]
- RPP1 (part of ribonuclease MRP complex) [physical interaction: PMID 17881380]